PPAR signaling pathway
Identification of collaboration patterns of dysfunctional pathways in breast cancer. Xinyong Zhu, et al. Int J Clin Exp Pathol. 2014;7(7):3853-3864. PMC4128997, F3

The PPAR signaling pathway. *Genes with red are differentially expressed genes while genes with green are non-differentially expressed genes.

Text mining of the figure suggests these Homo sapiens genes: PLTP, FABP3, MMP1, UCP1, ILK, UBC
